CMP-3-deoxy-D-manno-octulosonate biosynthesis in Francisella tularensis subsp. tularensis (strain SCHU S4 / Schu 4)

Class: Nucleotide-sugar biosynthesis

Sub-pathway: CMP-3-deoxy-D-manno-octulosonate from 3-deoxy-D-manno-octulosonate and CTP
Step 1 of 1: 3-deoxy-manno-octulosonate cytidylyltransferase, gene kdsB (FTT_1478c), UniProt Q5NEX8, EC 2.7.7.38
  3-deoxy-alpha-D-manno-oct-2-ulosonate + CTP = CMP-3-deoxy-beta-D-manno-octulosonate + diphosphate [RHEA:23448]
  Location: Cytoplasm
  Evidence for the pathway: by sequence model
